(+)-Limonene (cpd03638) in ModelSEED biochemistry

formula C10H16, charge 0, mass 136.0; SMILES C=C(C)[C@H]1CC=C(C)CC1; InChIKey XMGQYMWWDOXHJM-JTQLQIEISA-N

Synonyms: (+)-(4R)-limonene; (+)-(4R)-Limonene; (+)-(R)-Limonene; (+)-4-isopropenyl-1-methylcyclohexene; (4R)-1-methyl-4-(prop-1-en-2-yl)cyclohex-1-ene; (4R)-1-methyl-4-isopropenylcyclohex-1-ene; (4R)-4-isopropenyl-1-methylcyclohexene; (4R)-limonene

KEGG C06099; MetaCyc CPD-8785; ChEBI 15382

Formed in:
- Geranyldiphosphate => PPi + (+)-Limonene (rxn04136, EC 4.2.3.20)
Consumed in:
- NADPH + O2 + H+ + (+)-Limonene => H2O + NADP + (+)-trans-Carveol (rxn04135, EC 1.14.13.80, 1.14.14.53)
- NADH + O2 + H+ + (+)-Limonene => H2O + NAD + Limonene oxide (rxn04264, EC 1.14.13.107)
- NADPH + O2 + H+ + (+)-Limonene => H2O + NADP + Limonene oxide (rxn16230, EC 1.14.13.107)
- NADH + O2 + H+ + (+)-Limonene => H2O + NAD + Perillyl-Alcohols (rxn21872, EC 1.14.13.-)
- O2 + H+ + (+)-Limonene + NADH-P-OR-NOP <=> H2O + 4R-Limonene-1-2-epoxides + NAD-P-OR-NOP (rxn25549, EC 1.14.13.107)
- NADPH + O2 + H+ + (+)-Limonene => H2O + NADP + (+)-(1S,4R)-limonene-1,2- epoxide (rxn37412, EC 1.14.13.107)
- NADH + O2 + H+ + (+)-Limonene => H2O + NAD + (+)-(1S,4R)-limonene-1,2- epoxide (rxn37413, EC 1.14.13.107)
- NADPH + O2 + H+ + (+)-Limonene => H2O + NADP + (+)-(1R,4R)-limonene-1,2- epoxide (rxn37414, EC 1.14.13.107)
- NADH + O2 + H+ + (+)-Limonene => H2O + NAD + (+)-(1R,4R)-limonene-1,2- epoxide (rxn37415, EC 1.14.13.107)
- NADH + O2 + H+ + (+)-Limonene => H2O + NAD + (+)-perillyl alcohol (rxn46077)
- O2 + (+)-Limonene + reduced [NADPH--hemoprotein reductase] <=> H2O + H+ + (+)-trans-Carveol + oxidized [NADPH--hemoprotein reductase] (rxn49242)
- NADH + O2 + H+ + (+)-Limonene => H2O + NAD + Limonene-1-2-epoxides (rxn49743)
- NADPH + O2 + H+ + (+)-Limonene => H2O + NADP + Limonene-1-2-epoxides (rxn49744)
- H2O + (+)-Limonene + Sulfur-Acceptors <=> 2 H+ + Donor-H2 + (+)-perillyl alcohol (rxn55283)
- O2 + (+)-Limonene + reduced [NADPH--hemoprotein reductase] <=> H2O + H+ + (1R,6S)-isopiperitenol + oxidized [NADPH--hemoprotein reductase] (rxn56310)
- H2O + (+)-Limonene + Acceptor <=> Donor-H2 + (+)-perillyl alcohol (rxn59499)
- O2 + (+)-Limonene + Reduced flavin <=> H2O + H+ + (+)-trans-Carveol + Flavin (rxn60381)